Target family: Lipid transfer/lipopolysaccharide binding proteins
Class: protein

Members:
- cholesteryl ester transfer protein: CETP (cholesteryl ester transfer protein)